cation-chloride cotransporter
KEGG ortholog K29145
Symbol: CCC

## Genes in model organisms
  Arabidopsis thaliana (thale cress): CCC1
  Oryza sativa japonica (Japanese rice): ccc2, CCC1
